Regulon: sigX regulon
Species: Bacillus subtilis subsp. subtilis str. 168
Database: Abasy Atlas
Regulator gene: BSU23100, RNA polymerase ECF(extracytoplasmic function)-type sigma factor sigma(X)

Activated targets (42):
- cypE (BSU27160), cytochrome P450 CYP102A3: weak evidence
- ywzH (BSU38499), membrane protein: weak evidence
- spxA (BSU11500), regulatory protein spx: weak evidence
- bscR (BSU27170), TetR family transcriptional regulator: weak evidence
- rsiX (BSU23090), sigma-X negative effector: weak evidence
- lytR (BSU35650), transcriptional regulator LytR: weak evidence
- ywnJ (BSU36540), membrane protein: weak evidence
- bcrC (BSU36530), undecaprenyl-diphosphatase BcrC: weak evidence
- yjbC (BSU11490), acetyltransferase YjbC: weak evidence
- abh (BSU14480), transition state regulator Abh: weak evidence
- ywbO (BSU38250), hypothetical protein: weak evidence
- yceC (BSU02890), stress response protein SCP2: weak evidence
- yceG (BSU02930), hypothetical protein: weak evidence
- yceF (BSU02920), membrane protein: weak evidence
- yceE (BSU02910), hypothetical protein: weak evidence
- yceD (BSU02900), general stress protein 16U: weak evidence
- sigX (BSU23100), RNA polymerase sigma factor SigX: weak evidence
- yceH (BSU02940), hypothetical protein: weak evidence
- rapD (BSU36380), response regulator aspartate phosphatase D: weak evidence
- divIC (BSU00620), cell division protein DivIC: weak evidence
- csbB (BSU08600), glycosyltransferase CsbB: weak evidence
- pssA (BSU02270), CDP-diacylglycerol--serine O-phosphatidyltransferase: weak evidence
- psd (BSU02290), phosphatidylserine decarboxylase proenzyme: weak evidence
- dltA (BSU38500), D-alanine--poly(phosphoribitol) ligase subunit 1: weak evidence
- dltB (BSU38510), protein DltB: weak evidence
- dltC (BSU38520), D-alanine--poly(phosphoribitol) ligase subunit 2: weak evidence
- dltD (BSU38530), poly D-alanine transfer protein DltD: weak evidence
- dltE (BSU38540), oxidoreductase: weak evidence
- yabP (BSU00600), spore protein YabP: weak evidence
- yabQ (BSU00610), spore protein YabQ: weak evidence
- yabR (BSU00630), hypothetical protein: weak evidence
- yrhH (BSU27180), methyltransferase: weak evidence
- yfhO (BSU08610), hypothetical protein: weak evidence
- efeU (BSU38280), ferrous iron permease EfeU: weak evidence
- pbpX (BSU16950), penicillin-binding protein PbpX: weak evidence
- efeN (BSU38260), deferrochelatase/peroxidase EfeN: weak evidence
- efeM (BSU38270), iron uptake system component EfeM: weak evidence
- ybfM (BSU02280), membrane protein: weak evidence
- ybfK (BSU02260), carboxylesterase YbfK: weak evidence
- yabM (BSU00570), membrane protein: weak evidence
- yabN (BSU00580), hypothetical protein: weak evidence
- yabO (BSU00590), hypothetical protein: weak evidence
